Reaction catalysed:
- L-2-aminohexano-6-lactam + H2O = L-lysine
Rhea reactions: L-2-aminohexano-6-lactam + H2O = L-lysine (RHEA:21388)

This is EC 3.5.2.11, L-lysine-lactamase.
Other names: L-alpha-aminocaprolactam hydrolase; L-lysinamidase
Class: Hydrolases (EC 3.-.-.-) > Acting on carbon-nitrogen bonds, other than peptide bonds (EC 3.5.-.-) > In cyclic amides (EC 3.5.2.-)
Comments:
- Also hydrolyzes L-lysinamide.
